TRNA-queuosine biosynthesis: steps and enzymes across species

Class: tRNA modification. Curated in 659 organisms.

Members:
- S-adenosylmethionine:tRNA ribosyltransferase-isomerase (EC 2.4.99.17), 536 proteins: 7-aminomethyl-7-carbaguanosine(34) in tRNA + S-adenosyl-L-methionine = epoxyqueuosine(34) in tRNA + adenine + L-methionine + 2 H(+)
- Queuine tRNA-ribosyltransferase (EC 2.4.2.29), 460 proteins: 7-aminomethyl-7-carbaguanine + guanosine(34) in tRNA = 7-aminomethyl-7-carbaguanosine(34) in tRNA + guanine
- NADPH-dependent 7-cyano-7-deazaguanine reductase (EC 1.7.1.13), 415 proteins: 7-aminomethyl-7-carbaguanine + 2 NADP(+) = 7-cyano-7-carbaguanine + 2 NADPH + 3 H(+)
- Epoxyqueuosine reductase (EC 1.17.99.6), 31 proteins: epoxyqueuosine(34) in tRNA + AH2 = queuosine(34) in tRNA + A + H2O
- Epoxyqueuosine reductase QueH (EC 1.17.99.6), 10 proteins: epoxyqueuosine(34) in tRNA + AH2 = queuosine(34) in tRNA + A + H2O
- Putative NADPH-dependent 7-cyano-7-deazaguanine reductase (EC 1.7.1.13), 2 proteins: 7-aminomethyl-7-carbaguanine + 2 NADP(+) = 7-cyano-7-carbaguanine + 2 NADPH + 3 H(+)
